Kinetic measurements of one enzymatic reaction
Homo sapiens: caspase-9 (EC 3.4.22.62), CASP3 (P42574), CASP9 (P55211). Source: Mathematical modeling identifies inhibitors of apoptosis as mediators of positive feedback and bistability (PMID 16978046).
  forward direction

Reaction: Caspase-3 + Caspase-9 cleaved <-> Caspase-3 cleaved + Caspase-9 cleaved (SABIO-RK)